Reaction: thiosulfate + Red-Thioredoxin = hydrogen sulfide + H(+) + sulfite + Ox-Thioredoxin
Mass and charge balanced.
Compounds:
- thiosulfate (MNXM1094289; chebi:33542), HO3S2, charge -1, SMILES [H]SS(=O)(=O)[O-]
- Red-Thioredoxin (MNXM741336; seedM:cpd28060), C10H14N4O4S2*4, charge 0, SMILES [*][NH2+]C(C[S-])C(=O)NC([*])C(=O)NC([*])C(=O)NC(CS)C([*])=O
- hydrogen sulfide (MNXM1366460; chebi:29919), HS, charge -1, SMILES [H][S-]
- H(+) (MNXM1; mnx:PROTON), H, charge 1, SMILES [H+]
- sulfite (MNXM726339; chebi:17359), O3S, charge -2, SMILES O=S([O-])[O-]
- Ox-Thioredoxin (MNXM729080; seedM:cpd27735), C10H13N4O4S2*4, charge 1, SMILES [*][NH2+]C1CSSCC(C([*])=O)NC(=O)C([*])NC(=O)C([*])NC1=O

The same reaction in each source database:
- ModelSEED: H2S2O3 + Red-Thioredoxin = H+ + Sulfite + H2S + Ox-Thioredoxin

Names: RXN0-6385.c
EC numbers: 2.8.1.-
Source identifiers: ModelSEED rxn26395
MetaNetX MNXR177726
